elp1 (ZFIN:ZDB-GENE-071116-7)
GO-CAM causal activity model. Organism: Danio rerio.

Annotated activities:
- elp1 acts causally upstream of or within enteric nervous system development [mutant phenotype: PMID 25717236]